Organism: Mycosarcoma maydis (Corn smut fungus) (Ustilago maydis)

Sub-pathway: L-alpha-aminoadipate from 2-oxoglutarate
Step 3 of 5: Homoaconitase, mitochondrial, gene LYS4, UniProt Q4P521, EC 4.2.1.36
  (2R,3S)-homoisocitrate = cis-homoaconitate + H2O [RHEA:15485]
  Cofactors: [4Fe-4S] cluster
  Location: Mitochondrion

Pathway: L-lysine biosynthesis via AAA pathway (amino-acid biosynthesis) in Mycosarcoma maydis (Corn smut fungus) (Ustilago maydis).
